Organism: Homo sapiens
Category: Metabolite Pathway / Drug Action

Summary
Tripelennamine is a first-generation ethanolamine H1-antihistamine. H1-antihistamines interfere with the agonist action of histamine at the H1 receptor and are administered to attenuate inflammatory process in order to treat conditions such as allergic rhinitis, allergic conjunctivitis, and urticaria. H1-antihistamines act on H1 receptors in T-cells to inhibit the immune response, in blood vessels to constrict dilated blood vessels, and in smooth muscles of lungs and intestines to relax those muscles. H1-antihistamines interfere with the agonist action of histamine at the H1 receptor and are administered to attenuate inflammatory process in order to treat conditions such as allergic rhinitis, allergic conjunctivitis, and urticaria. Reducing the activity of the NF-κB immune response transcription factor through the phospholipase C and the phosphatidylinositol (PIP2) signalling pathways also decreases antigen presentation and the expression of pro-inflammatory cytokines, cell adhesion molecules, and chemotactic factors. Furthermore, lowering calcium ion concentration leads to increased mast cell stability which reduces further histamine release. First-generation antihistamines readily cross the blood-brain barrier and cause sedation and other adverse central nervous system (CNS) effects (e.g. nervousness and insomnia). Second-generation antihistamines are more selective for H1-receptors of the peripheral nervous system (PNS) and do not cross the blood-brain barrier. Consequently, these newer drugs elicit fewer adverse drug reactions.

Proteins
Nuclear factor NF-kappa-B p105 subunit (NFKB1, P19838); Inositol 1,4,5-trisphosphate receptor type 1 (ITPR1, Q14643); Protein kinase C alpha type (PRKCA, P17252); Voltage-dependent P/Q-type calcium channel subunit alpha-1A (CACNA1A, O00555); Voltage-dependent L-type calcium channel subunit beta-1 (CACNB1, Q02641); Voltage-dependent calcium channel subunit alpha-2/delta-2 (CACNA2D2, Q9NY47); Histamine H1 receptor (HRH1, P35367); Phospholipase

Genes in the diagram
PRKCB, GNAQ, PLCB1

Compounds and other labels in the diagram
Antigen; Calcium; diacylglycerol; Histamine; Inhibition; Inositol 1,4,5-trisphosphate; Phosphatidylinositol 4,5-bisphosphate; Protein; Tripelennamine

References
PMID 22035879, PMID 7913608, PMID 2174351, PMID 29126136, PMID 11118617, PMID 10760467, PMID 9628581, PMID 7945203, PMID 7852357, PMID 7500840, PMID 11176968, PMID 10049321, PMID 8898206, PMID 1385409, PMID 1309651, PMID 7916667, PMID 9880589, PMID 10766861

Pathway: Tripelennamine H1-Antihistamine Immune Response Action Pathway (SMP0175081, PW176768)